Tbx20 (MGI:MGI:1888496)
GO-CAM causal activity model. Organism: Mus musculus.

Annotated activities:
- Tbx20 has DNA binding [PMID 15843407]
- Tbx20 has DNA-binding transcription factor activity [PMID 14978031]
- Tbx20 acts causally upstream of or within negative regulation of SMAD protein signal transduction [PMID 19661464]
- Tbx20 acts causally upstream of or within negative regulation of transcription by RNA polymerase II (input Tbx2) [PMID 19661464]
- Tbx20 acts causally upstream of or within embryonic heart tube development (results in development of primitive heart tube) [PMID 15843414]
- Tbx20 acts causally upstream of or within positive regulation of DNA-templated transcription [PMID 15843407]
- Tbx20 acts causally upstream of or within branching involved in blood vessel morphogenesis (occurs in yolk sac) [PMID 15843414]
- Tbx20 acts causally upstream of or within embryonic heart tube development (results in development of heart) [PMID 15843414]
- Tbx20 acts causally upstream of or within cell population proliferation (occurs in heart) [PMID 15843407]
- Tbx20 acts causally upstream of or within negative regulation of DNA-templated transcription [PMID 14978031]
- Tbx20 acts causally upstream of or within heart looping [PMID 15843407]
- Tbx20 acts causally upstream of or within cardiac chamber formation [PMID 19661464]
- Tbx20 acts causally upstream of or within dorsal/ventral pattern formation (occurs in heart) [PMID 15901664]
- Tbx20 acts causally upstream of or within muscle contraction [PMID 15843414]
- Tbx20 acts causally upstream of or within blood circulation [PMID 15843414]
- Tbx20 acts causally upstream of or within neuron migration (occurs in trigeminal ganglion; results in movement of motor neuron) [PMID 17119020]
- Tbx20 has protein binding [PMID 15843409]